# GPR142
Class: G protein-coupled receptor
Family: Class A Orphans with emerging pharmacology
Genes: human GPR142; mouse Gpr142; rat Gpr142

Ligands:
- compound 33 [Toda et al., 2013] (agonist; pEC50 7.7; human; PMID 24900747)